Organism: Bacillus subtilis 168
Source: SubtiWiki functional category

Genes and their functions:
- cccA (BSU_25190): respiration
   product: cytochrome c550
   cofactors: heme c [PMID 2166045]
   localization: cell membrane (outer side) [PMID 2166045]
- cccB (BSU_35270): respiration
   product: cytochrome c551
   cofactors: heme C [PMID 33705278]
   localization: cell membrane (outer side), lipoprotein anchored via a diacyl glycerol tail [PMID 10473570]
- ccdA (BSU_17930): cytochrome c synthesis
   product: thiol-disulfide oxidoreductase
   localization: cell membrane (according to Swiss-Prot)
- ndh (BSU_12290): respiration
   product: NADH dehydrogenase (Menaquinone 7 & no proton)
   cofactors: FAD [PMID 31133996]
   localization: membrane associated [PMID 18763711]
- qcrA (BSU_22560): respiration
   product: menaquinol:cytochrome c oxidoreductase (iron-sulfur subunit)
   cofactors: Fe-S cluster [PMID 29292548]
   localization: cell membrane [PMID 23880299]; delivered to the membrane by the tatAY-tatCY protein secretion system, this depends on prior dusulfide bond formation and co-factor insertion [PMID 24652282, 23256564]
- qcrB (BSU_22550): respiration
   product: menaquinol:cytochrome c oxidoreductase (cytochrome b subunit)
   cofactors: heme, covalently bound to Cys-43 [PMID 9535866]
   localization: cell membrane [PMID 23880299]
- qcrC (BSU_22540): respiration
   product: menaquinol:cytochrome c oxidoreductase (cytochrome b/c subunit)
   localization: cell membrane [PMID 23880299]
- resA (BSU_23150): cytochrome c biogenesis
   product: extracytoplasmic thioredoxin
   localization: cell membrane (according to UniProt)
- resB (BSU_23140): cytochrome c biogenesis
   product: part of the resB-resC haem translocase
   reaction: haem-binding protein,  translocation of haem from the cytoplasmic to the extracytoplasmic site of the membrane  [PMID 19682263]
   localization: cell membrane  resB-resC [PMID 19682263]
- resC (BSU_23130): cytochrome c biogenesis
   product: part of the resB-resC haem translocase
   reaction: haem-binding protein, translocation of haem from the cytoplasmic to the extracytoplasmic site of the membrane [PMID 19682263]
   localization: cytoplasma membrane [PMID 19682263]
- yjlC (BSU_12280): respiration
   product: essential subunit of NADH dehydrogenase ndh-yjlC
   localization: associated to the membrane [PMID 40855134]

Category: Respiration/ other

Parent categories: Metabolism > Electron transport and ATP synthesis > Respiration
